Pathway figure: Autophagy in colorectal cancer by mushroom-derived bioactives
Paper: Mushrooms as potent autophagy modulators in cancer therapy: Current evidence and therapeutic prospects. Md. Mahmudul Hasan, et al. Cancer Pathog Ther. 2026 Jul;4(4). PMC12992099, F4
Candidate Homo sapiens genes, from OCR of the figure and alias matching: TRIB3, ATG7, ATG3, MTOR

Caption: Modulation of autophagy in colorectal cancer by mushroom-derived bioactives. Antrodia cinnamomea extract induces autophagy in HCT 116 cells by inhibiting the CHOP/TRB3/Akt/mTOR pathway, increasing CHOP and TRB3 levels, and decreasing LC3-II. A. salmonea elevates p62, ROS, Beclin-1/Bcl-2 ratio, LC3, and LC3-II, while reducing Akt/mTOR activity. GLR, GLP, GLE, and Amex7 from G. lucidum enhance autophagy by increasing p62 and LC3-II. Lentinan (SLNT) from L. edodes promotes ER stress and autophagy. CHOP: C/EBP homologous protein; GLE: G. lucidum extract; GLP: G. lucidum polysaccharide; GLR: G. lucidum ribonuclease; LC3-I/II: Microtubule-associated protein 1A/1B-light chain 3, form I/II; ROS: Reactive oxygen species; TRB3: Tribbles pseudokinase 3; ULK1, Unc-51-like autophagy activating kinase 1
